TOP2B (Homo sapiens): relations recorded in PhosphoSitePlus

TOP2B has its phosphorylation controlled by ATM [PMID 32015321]; CDK1 [PMID 18220336, 18234856, 18452278, 18669648, 19276368, 19651622 and 24 more]; CSNK1D [PMID 32015321].